enabled by RSB1 Scer
GO-CAM causal activity model. Organism: Saccharomyces cerevisiae S288C.
Gene products: RSB1

Activities:
1. long-chain fatty acid transmembrane transporter activity, enabled by RSB1 [PMID 28175317]